Activator
Organism: Homo sapiens
Source: UniProt keyword, keyword

Members (714):
- ABCF1, ABRA, ACAD8, ACSS2, ACTL6A, ACTR6, AFF3, AHDC1, AHR, AIRE, AKNA, ALX1, ALX4, APBB1, APEX1, AR, ARGFX, ARID5A, ARID5B, ARNT, ASCL1, ASH1L, ATAD2, ATF1, ATF2, ATF4, ATF5, ATF6, ATF6B, ATF7, ATF7IP, ATF7IP2, ATMIN, ATOH1, ATXN7L3, BACH1, BACH2, BATF, BATF2, BATF3, BCL3, BCL6, BCL9L, BDP1, BIRC2, BMAL1, BMAL2, BRCA1, BRDT, BRF1
- BRF2, BRPF1, BRWD1, BSX, BZW1, CALCOCO1, CAMTA1, CAMTA2, CARF, CASP8AP2, CAVIN4, CCAR1, CCAR2, CCNC, CDC5L, CDK8, CDX1, CDX2, CEBPA, CEBPB, CEBPD, CEBPE, CEBPG, CEBPZ, CELF1, CELF3, CELF4, CEP290, CHCHD2, CHD8, CHURC1, CIDEA, CIDEC, CIITA, CIRBP, CITED1, CITED2, CITED4, CLOCK, CNOT6, CNOT9, CPEB1, CPEB3, CPHXL, CREB1, CREB3, CREB3L1, CREB3L2, CREB3L3, CREB3L4
- CREB5, CREBBP, CREBL2, CREM, CRTC1, CRTC2, CRTC3, CRX, CSRNP1, CSRNP2, CSRNP3, CTCF, CTCFL, CTNNB1, CXXC1, DACH1, DAPK3, DBP, DCANP1, DDIT3, DDX1, DDX11, DHX36, DHX9, DLX1, DLX2, DLX3, DLX5, DMAP1, DMTF1, DNAJC2, DNER, DNMT1, DNMT3B, DPF3, DUX1, DUX4, DYNLL1, E2F1, E2F2, E2F3, E2F4, E2F5, E2F7, E2F8, EAF1, EAF2, EBF1, EBF2, EBF3
- EBF4, ECD, EDF1, EDRF1, EGR1, EGR2, EIF2AK4, ELF1, ELF2, ELF3, ELF4, ELF5, ELK1, ELK3, ELK4, ENY2, EOMES, EPAS1, EPC1, ERBB2, ERBB4, ESR1, ESR2, ESRRG, ETV1, ETV4, EYA1, EYA2, EYA3, EYA4, FAM120B, FAM170A, FHL3, FLI1, FLII, FMR1, FOXA1, FOXA2, FOXA3, FOXC1, FOXC2, FOXD3, FOXF1, FOXF2, FOXH1, FOXI1, FOXI2, FOXJ1, FOXJ2, FOXK1
- FOXK2, FOXM1, FOXO1, FOXO3, FOXO4, FOXO6, FOXP3, FOXR1, GATA1, GATA2, GATA3, GATA4, GATA5, GATA6, GCN1, GFI1B, GLI1, GLI2, GLI3, GLIS1, GLIS2, GLIS3, GPBP1, GPS2, GRHL1, GRHL2, GSX1, HAND1, HELZ2, HIF1A, HINFP, HIP1, HIVEP1, HLTF, HNF1A, HNF1B, HNF4A, HNRNPDL, HNRNPK, HNRNPU, HNRNPUL1, HSF1, HSF2, HSF4, HSF5, HTATSF1, IER5, IFI16, IGHMBP2, IKZF1
- IKZF2, ILF2, ING5, IRF1, IRF2, IRF2BP2, IRF3, IRF4, IRF7, IRF8, IRF9, ISL1, ISX, ITGB3BP, JADE1, JUN, JUND, KAT2B, KAT5, KAT6A, KAT6B, KAT8, KCTD19, KDM3A, KDM5A, KLF1, KLF11, KLF13, KLF15, KLF17, KLF2, KLF3, KLF4, KLF5, KLF6, KLF7, KMT2C, LCOR, LCORL, LEF1, LEO1, LHX2, LHX3, LIN54, LMX1A, LMX1B, LPP, LPXN, MACC1, MAF
- MAFA, MAFB, MAML1, MAML2, MAML3, MAMLD1, MAMSTR, MAX, MCIDAS, MEAF6, MED1, MED10, MED11, MED12, MED12L, MED13, MED13L, MED14, MED15, MED16, MED17, MED18, MED19, MED20, MED21, MED22, MED23, MED24, MED25, MED26, MED27, MED28, MED29, MED30, MED31, MED4, MED6, MED7, MED8, MED9, MEF2A, MEF2B, MEF2C, MEF2D, MEIS1, MEIS2, MEOX1, MEOX2, MITF, MLLT1
- MLLT3, MLX, MLXIP, MMS19, MN1, MNDA, MRGBP, MRTFB, MTA1, MTF1, MYB, MYBBP1A, MYBL1, MYC, MYCN, MYF5, MYOCD, MYOD1, MYOG, MYRF, MYSM1, NACA, NANOG, NAT14, NCOA1, NCOA2, NCOA3, NCOA4, NCOA5, NCOA6, NCOA7, NEUROD1, NEUROD2, NEUROD4, NEUROD6, NEUROG1, NEUROG2, NEUROG3, NFAT5, NFATC1, NFATC2, NFATC3, NFATC4, NFE2, NFE2L1, NFE2L2, NFE2L3, NFE4, NFIA, NFIB
- NFIC, NFIL3, NFIX, NFKB1, NFKB2, NFKBIZ, NFX1, NFYA, NFYB, NFYC, NHLH2, NIPBL, NKX2-1, NKX2-2, NKX2-6, NKX6-1, NLRP3, NME2, NOL11, NONO, NOTCH1, NOTCH2, NOTCH3, NOTCH4, NPAS2, NPAS4, NPAT, NR1D1, NR1D2, NR1H2, NR1H3, NR1H4, NR1I2, NR1I3, NR2C1, NR2C2, NR2E1, NR2F1, NR2F2, NR5A1, NR5A2, NRF1, NRIP1, NRL, NSD1, NUPR1, ONECUT1, ONECUT2, ONECUT3, PAGE4
- PAX1, PBX1, PBX2, PBX3, PBX4, PCBD1, PDPK1, PDX1, PELP1, PHF11, PHF2, PHF5A, PHF8, PHOX2A, PHOX2B, PITHD1, PITX1, PITX3, PKNOX1, PLAG1, PLAGL1, PLAGL2, PMF1, PML, PNN, PNRC1, PNRC2, POU1F1, POU2AF1, POU2AF2, POU2AF3, POU2F1, POU2F2, POU3F1, POU3F2, POU4F2, POU4F3, POU5F1B, PPARA, PPARD, PPARG, PPARGC1A, PPARGC1B, PPRC1, PRDM10, PRDM12, PRDM15, PRDM16, PRDM2, PRDM5
- PRDM9, PREB, PSPC1, PTBP1, PTOV1, PURA, PURB, RAD21, RAI1, RBAK, RBM39, RBM4, RBM4B, RBMX, RBMY1A1, RBMY1C, RBPJ, RBPMS, REL, RELA, RELB, RFC1, RFX1, RFX4, RFX5, RFXANK, RNF4, RORA, RORB, RORC, RREB1, RRP1B, RTF1, RUNX1, RUNX3, RUVBL1, RUVBL2, SBNO2, SCX, SCYL1, SEC14L2, SERTAD3, SETD1A, SETD1B, SETD2, SETD7, SETSIP, SFPQ, SHOX, SIX1
- SIX5, SMARCA1, SMARCA2, SMARCA4, SMARCB1, SOX1, SOX10, SOX11, SOX12, SOX15, SOX17, SOX18, SOX2, SOX21, SOX30, SOX4, SOX5, SOX6, SOX7, SOX9, SP1, SP2, SP3, SP4, SP5, SP7, SPDEF, SPEN, SPI1, SPIB, SRA1, SRCAP, SREBF1, SREBF2, SRF, SRRT, SRY, SS18, SS18L1, STAT1, STAT2, STAT3, STAT4, STAT5A, STAT5B, STAT6, STOX1, SUB1, SUPT3H, SUPT4H1
- SUPT5H, TACC1, TACO1, TBL1X, TBL1XR1, TBL1Y, TBX19, TBX21, TBXT, TCERG1, TCF15, TCF20, TCF4, TCF7, TCF7L1, TCF7L2, TDG, TEAD1, TEAD2, TEAD3, TEAD4, TEF, TERF2IP, TET1, TFAM, TFAP2A, TFAP2B, TFAP2C, TFAP2D, TFAP2E, TFAP4, TFDP1, TFDP2, TFE3, TFEB, TFEC, TGFB1I1, THAP11, THRAP3, TLX2, TOX3, TP53, TP53BP1, TP53INP1, TP53INP2, TP63, TP73, TRA2B, TRERF1, TRRAP
- TWIST1, TXN, UBTF, USP16, USP21, USP22, UTF1, UXT, VEZF1, VSX2, WWC1, WWTR1, XBP1, XRCC5, XRCC6, YAP1, YBX1, YY1, YY2, ZBED4, ZBTB14, ZBTB33, ZBTB38, ZBTB48, ZBTB49, ZEB1, ZFHX3, ZFP42, ZFPM1, ZFPM2, ZFX, ZFY, ZGLP1, ZIC1, ZIC2, ZIC3, ZMIZ1, ZNF143, ZNF16, ZNF219, ZNF260, ZNF3, ZNF304, ZNF318, ZNF322, ZNF326, ZNF335, ZNF354A, ZNF367, ZNF398
- ZNF410, ZNF423, ZNF480, ZNF496, ZNF521, ZNF541, ZNF609, ZNF638, ZNF750, ZSCAN21, ZXDA, ZXDB, ZXDC, ZZEF1